# DPCD
Organism: Homo sapiens
Identifier: Q9BVM2
Protein name: Protein DPCD

Regulation collected from pathway and interaction resources:
- EPAS1 (Endothelial PAS domain-containing protein 1) regulates transcription of DPCD [PAZAR; PMID 20061373]
- HIF1A (Hypoxia-inducible factor 1-alpha) regulates transcription of DPCD [HTRIdb; PMID 19828020]
- Binding partners, no direction known: RUVBL1 [HINT, IntAct, SPIKE; PMID 17353931, 33961781, 35271311]; RUVBL2 [HINT, HPRD, HuRI, IntAct, SPIKE; PMID 17353931, 33961781, 35271311, 16189514, 25416956, 32296183]

Intercellular roles and location: ecm, extracellular, intracellular